Signaling by RAF1 mutants

Organism: Homo sapiens
Source: Reactome R-HSA-9656223

RAF1, also known as CRAF, is mutated in a number of germline RASopathies including Noonan Syndrome, Costello Syndrome and others, and also at low frequency in a number of cancers (reviewed in Rauen, 2013; Samatar and Poulikakos, 2015). Activating mutations cluster around conserved region 2 (CR2) which is required for regulation of the protein and the activation segment in CR3 (reviewed in Rauen, 2013).
References, PMID: 25435214, 23875798

Part of: Oncogenic MAPK signaling

Steps, following the curated links (steps without a link are placed after those that make their inputs):

Reaction 1: RAF1 mutants show enhanced heterodimerization with BRAF
Inputs: p21 RAS:GTP:'activator' RAF:YWHAB dimer [plasma membrane] + RAF1 mutants [cytosol]
Outputs: p21 RAS:GTP:RAF1 mutant heterodimers [plasma membrane]
Mutations in RAF1 are common in RASopathies such as Noonan Syndrome, Costello Syndrome, LEOPARD Syndrome and others, and also occur at low frequency in some cancers (reviewed in Rauen, 2013; Samatar and Poulikakos, 2014). Germline mutations of RAF1 cluster in three regions: conserved region 2 (CR2) surrounding phosphorylation site S259, the activation segment, or conserved region 3 (CR3). Mutations in CR2 abrogate binding with 14-3-3 proteins and relieve this inhibitory interaction, increasing the downstream signaling presumably through increased availability of RAF1 for heterodimerization with BRAF (Kobayashi et al, 2010; Pandit et al, 2007; Razzaque et al, 2007; Krauthammer et al, 2015). Increased heterodimerization with BRAF has also been demonstrated for RAF1 proteins with mutations in CR3 and the activation domain, including for RAF1 mutants with decreased or absent kinase activity (Pandit et al, 2007; Wu et al, 2012).
Where:
  p21 RAS:GTP:'activator' RAF:YWHAB dimer = complex of p21 RAS:GTP, 'activator' RAF:YWHAB dimer
  p21 RAS:GTP = complex of GTP, mature p21 RAS
  mature p21 RAS = any of S-Farn-Me-PalmS KRAS4A, S-Farn-Me PalmS NRAS, S-Farn-Me-2xPalmS HRAS, S-Farn-Me KRAS4B
  S-Farn-Me-PalmS KRAS4A: with S-farnesyl-L-cysteine methyl ester at 186, S-palmitoyl-L-cysteine at 180
  S-Farn-Me PalmS NRAS: with S-farnesyl-L-cysteine methyl ester at 186, S-palmitoyl-L-cysteine at 181
  S-Farn-Me-2xPalmS HRAS: with S-farnesyl-L-cysteine methyl ester at 186, S-palmitoyl-L-cysteine at 181, S-palmitoyl-L-cysteine at 184
  S-Farn-Me KRAS4B: with S-farnesyl-L-cysteine methyl ester at 185
  'activator' RAF:YWHAB dimer = complex of YWHAB dimer, 'activator' RAFs
  YWHAB dimer = complex of 2 YWHAB
  'activator' RAFs = any of p-S446,S729-BRAF, p-S299,S302,T452,T455,S582 ARAF, p-S338,Y341,T491,S494,S621 RAF1, p-S446,T599,S602,S729 BRAF, p-S311,Y602 KSR1
  p-S446,S729-BRAF: with O-phospho-L-serine at 446, O-phospho-L-serine at 729
  p-S299,S302,T452,T455,S582 ARAF: with O-phospho-L-serine at 582, O-phospho-L-serine at 299, O4'-phospho-L-tyrosine at 302, O-phospho-L-threonine at 452, O-phospho-L-threonine at 455
  p-S338,Y341,T491,S494,S621 RAF1: with O-phospho-L-serine at 621, O4'-phospho-L-tyrosine at 341, O-phospho-L-serine at 338, O-phospho-L-threonine at 491, O-phospho-L-serine at 494
  p-S446,T599,S602,S729 BRAF: with O-phospho-L-serine at 446, O-phospho-L-serine at 729, O-phospho-L-threonine at 599, O-phospho-L-serine at 602
  p-S311,Y602 KSR1: with O-phospho-L-serine at 311, O4'-phospho-L-tyrosine at 602
  RAF1 mutants = any of p-S621 RAF1 CR2 mutants, p-S621 RAF1 CR3 mutants
  p-S621 RAF1 CR2 mutants = any of p-S621-RAF1 S257L, p-S621-RAF1 S259F, p-S621-RAF1 S259T, p-S621-RAF1 P261A, p-S621-RAF1 P261L, p-S621-RAF1 P261S, p-S621-RAF1 P261T, p-S621-RAF1 N262K, p-S621-RAF1 R256S, p-S621-RAF1 S259P, p-S621-RAF1 T260I, p-S621-RAF1 T260R, p-S621-RAF1 P261R, p-S621-RAF1 V263A
  p-S621-RAF1 S257L: with O-phospho-L-serine at 621
  p-S621-RAF1 S259F: with O-phospho-L-serine at 621
  p-S621-RAF1 S259T: with O-phospho-L-serine at 621
  p-S621-RAF1 P261A: with O-phospho-L-serine at 621
  p-S621-RAF1 P261L: with O-phospho-L-serine at 621
  p-S621-RAF1 P261S: with O-phospho-L-serine at 621
  p-S621-RAF1 P261T: with O-phospho-L-serine at 621
  p-S621-RAF1 N262K: with O-phospho-L-serine at 621
  p-S621-RAF1 R256S: with O-phospho-L-serine at 621
  p-S621-RAF1 S259P: with O-phospho-L-serine at 621
  p-S621-RAF1 T260I: with O-phospho-L-serine at 621
  p-S621-RAF1 T260R: with O-phospho-L-serine at 621
  p-S621-RAF1 P261R: with O-phospho-L-serine at 621
  p-S621-RAF1 V263A: with O-phospho-L-serine at 621
  p-S621 RAF1 CR3 mutants = any of p-S621-RAF1 L613V, p-S621-RAF1 T491I, p-S621-RAF1 S427G, p-S621-RAF1 D486N, p-S621-RAF1 T491R, p-S621-RAF1 G361A, p-S621-RAF1 G370R, p-S621-RAF1 D486G
  p-S621-RAF1 L613V: with O-phospho-L-serine at 621
  p-S621-RAF1 T491I: with O-phospho-L-serine at 621
  p-S621-RAF1 S427G: with O-phospho-L-serine at 621
  p-S621-RAF1 D486N: with O-phospho-L-serine at 621
  p-S621-RAF1 T491R: with O-phospho-L-serine at 621
  p-S621-RAF1 G361A: with O-phospho-L-serine at 621
  p-S621-RAF1 G370R: with O-phospho-L-serine at 621
  p-S621-RAF1 D486G: with O-phospho-L-serine at 621
  p21 RAS:GTP:RAF1 mutant heterodimers = complex of p21 RAS:GTP:'activator' RAF:YWHAB dimer, RAF1 mutants
References, PMID: 20052757, 25435214, 23875798, 17603482, 26214590, 22826437, 17603483
Leads to: step 2

Reaction 2: Phosphorylation of RAF1 mutants
Inputs: p21 RAS:GTP:RAF1 mutant heterodimers [plasma membrane] + 4 ATP [cytosol]
Outputs: 4 ADP [cytosol] + p21 RAS:GTP:activated RAF1 mutant heterodimers [plasma membrane]
Enzyme or catalyst: RAF activating kinases [cytosol], protein serine/threonine/tyrosine kinase activity (EC 2.7.12.1)
RAF1 mutants in cancer and germline disorders such as Noonan syndrome undergo enhanced dimerization and activation with BRAF, leading to high levels of downstream signaling. This has been observed even in cases of RAF1 mutations with abrogated or impaired kinase activity (Razzaque et al, 2007; Pandit et al, 2007; Kobayashi et al, 2010; Wu et al, 2012; Krauthammer et al, 2015; reviewed in Rauen, 2013).
Where:
  p21 RAS:GTP:activated RAF1 mutant heterodimers = complex of phosphorylated RAF1 mutants, p21 RAS:GTP:'activator' RAFs:YWHAB dimer
  phosphorylated RAF1 mutants = any of activated RAF1 CR2 mutants, activated RAF1 CR3 mutants
  activated RAF1 CR2 mutants = any of p-S338,Y341,T492,S494,S621 RAF1 N262K, p-S338,Y341,T492,S494,S621 RAF1 P261A, p-S338,Y341,T492,S494,S621 RAF1 P261L, p-S338,Y341,T492,S494,S621 RAF1 P261S, p-S338,Y341,T492,S494,S621 RAF1 P261T, p-S338,Y341,T492,S494,S621 RAF1 S257L, p-S338,Y341,T492,S494,S621 RAF1 S259F, p-S338,Y341,T492,S494,S621 RAF1 S259T, p-S338,Y341,T492,S494,S621 RAF1 P261R, p-S338,Y341,T492,S494,S621 RAF1 R256S, p-S338,Y341,T492,S494,S621 RAF1 S259P, p-S338,Y341,T492,S494,S621 RAF1 T260I, p-S338,Y341,T492,S494,S621 RAF1 T260R, p-S338,Y341,T492,S494,S621 RAF1 V263A
  p-S338,Y341,T492,S494,S621 RAF1 N262K: with O-phospho-L-serine at 621, O-phospho-L-serine at 338, O4'-phospho-L-tyrosine at 341, O-phospho-L-threonine at 491, O-phospho-L-serine at 494
  p-S338,Y341,T492,S494,S621 RAF1 P261A: with O-phospho-L-serine at 621, O-phospho-L-serine at 338, O4'-phospho-L-tyrosine at 341, O-phospho-L-threonine at 491, O-phospho-L-serine at 494
  p-S338,Y341,T492,S494,S621 RAF1 P261L: with O-phospho-L-serine at 621, O-phospho-L-serine at 338, O4'-phospho-L-tyrosine at 341, O-phospho-L-threonine at 491, O-phospho-L-serine at 494
  p-S338,Y341,T492,S494,S621 RAF1 P261S: with O-phospho-L-serine at 621, O-phospho-L-serine at 338, O4'-phospho-L-tyrosine at 341, O-phospho-L-threonine at 491, O-phospho-L-serine at 494
  p-S338,Y341,T492,S494,S621 RAF1 P261T: with O-phospho-L-serine at 621, O-phospho-L-serine at 338, O4'-phospho-L-tyrosine at 341, O-phospho-L-threonine at 491, O-phospho-L-serine at 494
  p-S338,Y341,T492,S494,S621 RAF1 S257L: with O-phospho-L-serine at 621, O-phospho-L-serine at 338, O4'-phospho-L-tyrosine at 341, O-phospho-L-threonine at 491, O-phospho-L-serine at 494
  p-S338,Y341,T492,S494,S621 RAF1 S259F: with O-phospho-L-serine at 621, O-phospho-L-serine at 338, O4'-phospho-L-tyrosine at 341, O-phospho-L-threonine at 491, O-phospho-L-serine at 494
  p-S338,Y341,T492,S494,S621 RAF1 S259T: with O-phospho-L-serine at 621, O-phospho-L-serine at 338, O4'-phospho-L-tyrosine at 341, O-phospho-L-threonine at 491, O-phospho-L-serine at 494
  p-S338,Y341,T492,S494,S621 RAF1 P261R: with O-phospho-L-serine at 621, O-phospho-L-serine at 338, O4'-phospho-L-tyrosine at 341, O-phospho-L-threonine at 491, O-phospho-L-serine at 494
  p-S338,Y341,T492,S494,S621 RAF1 R256S: with O-phospho-L-serine at 621, O-phospho-L-serine at 338, O4'-phospho-L-tyrosine at 341, O-phospho-L-threonine at 491, O-phospho-L-serine at 494
  p-S338,Y341,T492,S494,S621 RAF1 S259P: with O-phospho-L-serine at 621, O-phospho-L-serine at 338, O4'-phospho-L-tyrosine at 341, O-phospho-L-threonine at 491, O-phospho-L-serine at 494
  p-S338,Y341,T492,S494,S621 RAF1 T260I: with O-phospho-L-serine at 621, O-phospho-L-serine at 338, O4'-phospho-L-tyrosine at 341, O-phospho-L-threonine at 491, O-phospho-L-serine at 494
  p-S338,Y341,T492,S494,S621 RAF1 T260R: with O-phospho-L-serine at 621, O-phospho-L-serine at 338, O4'-phospho-L-tyrosine at 341, O-phospho-L-threonine at 491, O-phospho-L-serine at 494
  p-S338,Y341,T492,S494,S621 RAF1 V263A: with O-phospho-L-serine at 621, O-phospho-L-serine at 338, O4'-phospho-L-tyrosine at 341, O-phospho-L-threonine at 491, O-phospho-L-serine at 494
  activated RAF1 CR3 mutants = any of p-S338,Y341,S494,S621-RAF1 T491I, p-S338,Y341,T492,S494,S621 RAF1 D486N, p-S338,Y341,T492,S494,S621 RAF1 L613V, p-S338,Y341,T492,S494,S621 RAF1 S427G, p-S338,Y341,S494,S621 RAF1 T491R, p-S338,Y341,T492,S494,S621 RAF1 D486G, p-S338,Y341,T492,S494,S621 RAF1 G361A, p-S338,Y341,T492,S494,S621 RAF1 G370R
  p-S338,Y341,S494,S621-RAF1 T491I: with O-phospho-L-serine at 621, O-phospho-L-serine at 338, O4'-phospho-L-tyrosine at 341, O-phospho-L-serine at 494
  p-S338,Y341,T492,S494,S621 RAF1 D486N: with O-phospho-L-serine at 621, O-phospho-L-serine at 338, O4'-phospho-L-tyrosine at 341, O-phospho-L-threonine at 491, O-phospho-L-serine at 494
  p-S338,Y341,T492,S494,S621 RAF1 L613V: with O-phospho-L-serine at 621, O-phospho-L-serine at 338, O4'-phospho-L-tyrosine at 341, O-phospho-L-threonine at 491, O-phospho-L-serine at 494
  p-S338,Y341,T492,S494,S621 RAF1 S427G: with O-phospho-L-serine at 621, O-phospho-L-serine at 338, O4'-phospho-L-tyrosine at 341, O-phospho-L-threonine at 491, O-phospho-L-serine at 494
  p-S338,Y341,S494,S621 RAF1 T491R: with O-phospho-L-serine at 621, O-phospho-L-serine at 338, O4'-phospho-L-tyrosine at 341, O-phospho-L-serine at 494
  p-S338,Y341,T492,S494,S621 RAF1 D486G: with O-phospho-L-serine at 621, O-phospho-L-serine at 338, O4'-phospho-L-tyrosine at 341, O-phospho-L-threonine at 491, O-phospho-L-serine at 494
  p-S338,Y341,T492,S494,S621 RAF1 G361A: with O-phospho-L-serine at 621, O-phospho-L-serine at 338, O4'-phospho-L-tyrosine at 341, O-phospho-L-threonine at 491, O-phospho-L-serine at 494
  p-S338,Y341,T492,S494,S621 RAF1 G370R: with O-phospho-L-serine at 621, O-phospho-L-serine at 338, O4'-phospho-L-tyrosine at 341, O-phospho-L-threonine at 491, O-phospho-L-serine at 494
  p21 RAS:GTP:'activator' RAFs:YWHAB dimer = complex of YWHAB dimer, p21 RAS:GTP, 'activator' RAFs
  RAF activating kinases = any of p-S299,S302,T452,T455,S582 ARAF, p-S338,Y341,T491,S494,S621 RAF1, p-S446,T599,S602,S729 BRAF, MyrG-p-Y419-SRC, JAK2, p-2S MAP2K homo/heterodimers, p-T286-CaMKII dodecamer:CALM1:4xCa2+
  MyrG-p-Y419-SRC: with N-myristoylglycine at 2, O4'-phospho-L-tyrosine at 419
  p-2S MAP2K homo/heterodimers = any of p-2S MAP2K1:p-2S MAPK2K2 heterodimer, p-S218,S222 MAP2K1 dimer, p-S222,S226 MAP2K2 dimer
  p-2S MAP2K1:p-2S MAPK2K2 heterodimer = complex of p-S218,S222-MAP2K1, p-S222,S226-MAP2K2
  p-S218,S222-MAP2K1: with O-phospho-L-serine at 218, O-phospho-L-serine at 222
  p-S222,S226-MAP2K2: with O-phospho-L-serine at 222, O-phospho-L-serine at 226
  p-S218,S222 MAP2K1 dimer = complex of 2 p-S218,S222-MAP2K1
  p-S222,S226 MAP2K2 dimer = complex of 2 p-S222,S226-MAP2K2
  p-T286-CaMKII dodecamer:CALM1:4xCa2+ = complex of 12 CALM1:4xCa2+, p-T286-CAMK2 dodecamer
  CALM1:4xCa2+ = complex of 4 Ca2+, CALM1
  p-T286-CAMK2 dodecamer = complex of 12 p-T286-CAMK2A,p-T287-CAMK2B,(p-T287-CAMK2D,p-T287-CAMK2G)
  p-T286-CAMK2A,p-T287-CAMK2B,(p-T287-CAMK2D,p-T287-CAMK2G) = any of p-T286-CAMK2A, p-T287-CAMK2B, p-T287-CAMK2D, p-T287-CAMK2G
  p-T286-CAMK2A: with O-phospho-L-threonine at 286
  p-T287-CAMK2B: with O-phospho-L-threonine at 287
  p-T287-CAMK2D: with O-phospho-L-threonine at 287
  p-T287-CAMK2G: with O-phospho-L-threonine at 287
References, PMID: 19467855, 20052757, 17603482, 22826437, 26214590, 17603483
Leads to: step 3

Reaction 3: MAP2Ks and MAPKs bind to the activated mutant RAF1 complex
Inputs: MAP2K homo/heterodimers [cytosol] + RAF/MAPK scaffolds [cytosol] + MAPKs [cytosol] + p21 RAS:GTP:activated RAF1 mutant heterodimers [plasma membrane]
Outputs: activated RAF1 mutant:scaffold:MAP2K:MAPK complex [plasma membrane]
MAP2K and MAPK proteins are likely recruited to complexes containing mutant versions of RAF1 proteins, analagous to the wild type pathway, although this has not been explicitly demonstrated in all cases (reviewed in Rauen, 2013).
Where:
  MAP2K homo/heterodimers = any of MAP2K1 dimer, MAP2K1:MAPK2K2 heterodimer, MAP2K2 dimer
  MAP2K1 dimer = complex of 2 MAP2K1
  MAP2K1:MAPK2K2 heterodimer = complex of MAP2K1, MAP2K2
  MAP2K2 dimer = complex of 2 MAP2K2
  RAF/MAPK scaffolds = any of p-S311 KSR1:MARK3, KSR2, IQGAP1, CNKSR1, CNKSR2, ARRB1, ARRB2, Focal Adhesion/Focal contacts
  p-S311 KSR1:MARK3 = complex of p-S311 KSR1, MARK3
  p-S311 KSR1: with O-phospho-L-serine at 311
  Focal Adhesion/Focal contacts = complex of F-actin, Vinculin bound to alphaIIbbeta3
  Vinculin bound to alphaIIbbeta3 = complex of Vinculin bound to PIP2, Focal complex
  Vinculin bound to PIP2 = complex of VCL(1-1134), PIP2
  PIP2 = 1-phosphatidyl-1D-myo-inositol 4,5-bisphosphate(5-)
  Focal complex = complex of Integrin alphaIIb beta3 ECM ligands, Integrin binding divalent cations, Integrin alphaIIb beta3:p-Y530-SRC:CSK:Talin:RIAM complex
  Integrin alphaIIb beta3 ECM ligands = any of fibrin monomer, FN1(32-2477), VWF(23-763)
  fibrin monomer = complex of 2 FGA, 2 FGB, 2 FGG
  Integrin binding divalent cations = any of Ca2+, Mn2+, Mg2+
  Integrin alphaIIb beta3:p-Y530-SRC:CSK:Talin:RIAM complex = complex of Integrin alphaIIb beta3:p-Y530-SRC:CSK, Talin:RIAM complex
  Integrin alphaIIb beta3:p-Y530-SRC:CSK = complex of p-Y530-SRC:CSK, αIIbβ3
  p-Y530-SRC:CSK = complex of CSK, p(Y530)-SRC
  p(Y530)-SRC: with O4'-phospho-L-tyrosine at 530, N-myristoylglycine at 2
  αIIbβ3 = complex of ITGA2B(32-1039), ITGB3
  Talin:RIAM complex = complex of TLN1, Rap1-GTP:PIP2:RIAM
  Rap1-GTP:PIP2:RIAM = complex of PIP2, APBB1IP, RAP1:GTP
  RAP1:GTP = complex of RAP1, GTP
  RAP1 = any of RAP1A, RAP1B
  MAPKs = any of MAPK1, MAPK3
  activated RAF1 mutant:scaffold:MAP2K:MAPK complex = complex of MAP2K homo/heterodimers, RAF/MAPK scaffolds, MAPKs, p21 RAS:GTP:activated RAF1 mutant heterodimers
References, PMID: 23875798
Leads to: step 4

Reaction 4: RAF1 mutant complexes phosphorylate MAP2K dimer
Inputs: 2 ATP [cytosol] + activated RAF1 mutant:scaffold:MAP2K:MAPK complex [plasma membrane]
Outputs: 2 ADP [cytosol] + activated RAF1 mutant:scaffold:p-2S MAP2K:MAPK complex [plasma membrane]
Enzyme or catalyst: activated RAF1 mutant:scaffold:MAP2K:MAPK complex [plasma membrane], protein serine/threonine kinase activity (EC 2.7.11.-)
MAPK2Ks are phosphorylated downstream of mutant RAF1 proteins (Razzaque et al, 2007; Pandit et al, 2007; Kobayashi et al, 2010; Wu et al, 2012).
Where:
  activated RAF1 mutant:scaffold:p-2S MAP2K:MAPK complex = complex of RAF/MAPK scaffolds, MAPKs, p-2S MAP2K homo/heterodimers, p21 RAS:GTP:activated RAF1 mutant heterodimers
References, PMID: 20052757, 17603482, 22826437, 17603483
Leads to: step 5

Reaction 5: MAP2Ks phosphorylate MAPKs downstream of RAF1 mutants
Inputs: 2 ATP [cytosol] + activated RAF1 mutant:scaffold:p-2S MAP2K:MAPK complex [plasma membrane]
Outputs: 2 ADP [cytosol] + activated RAF1 mutant:scaffold:p-2S MAP2K:p-2T MAPK complex [plasma membrane]
Enzyme or catalyst: activated RAF1 mutant:scaffold:p-2S MAP2K:MAPK complex [plasma membrane], protein serine/threonine kinase activity (active unit: p-2S MAP2K homo/heterodimers) (EC 2.7.11.-)
MAPK proteins are phosphorylated downstream of RAF1 mutants (Razzaque et al, 2007; Pandit et al, 2007; Kobayashi et al, 2010; Wu et al, 2012).
Where:
  activated RAF1 mutant:scaffold:p-2S MAP2K:p-2T MAPK complex = complex of p-T,Y MAPKs, RAF/MAPK scaffolds, p-2S MAP2K homo/heterodimers, p21 RAS:GTP:activated RAF1 mutant heterodimers
  p-T,Y MAPKs = any of p-T202,Y204-MAPK3, p-T185,Y187-MAPK1
  p-T202,Y204-MAPK3: with O-phospho-L-threonine at 202, O4'-phospho-L-tyrosine at 204
  p-T185,Y187-MAPK1: with O-phospho-L-threonine at 185, O4'-phospho-L-tyrosine at 187
References, PMID: 20052757, 17603482, 22826437, 17603483
Leads to: step 6

Reaction 6: Dissociation of RAS:RAF1 mutant complex
Inputs: activated RAF1 mutant:scaffold:p-2S MAP2K:p-2T MAPK complex [plasma membrane]
Outputs: p-T,Y MAPKs [cytosol] + RAF/MAPK scaffolds [cytosol] + p-2S MAP2K homo/heterodimers [cytosol] + p21 RAS:GTP:activated RAF1 mutant heterodimers [plasma membrane]
After phosphorylation of MAPKs by complexes containing RAF1 mutants, activated MAPK signaling complexes dissociate in a manner similar to wildtype, although this has not been explicitly demonstrated in all cases. Active complexes may signal from other cellular locations or may amplify signaling through rounds of heterodimerization with other inactive RAF monomers (reviewed in Matallanas et al, 2011; Cseh et al, 2014).
References, PMID: 21779496, 24937142

Reaction 7: CR2 RAF1 mutants don't bind YWHAB
Failed reaction: it does not take place, and no products form. Normal inputs: p-S621 RAF1 CR2 mutants
Location: cytosol
RAF1 mutants have been identified in both RASopathies and various cancers that show elevated levels of signaling through MAP2K and MAPK (Kobayashi et al, 2010; Razzaque et al, 2007; Krauthammer et al, 2015; Pandit et al, 2007; Lee et al, 2011). RAF1 proteins with mutations that cluster in the conserved region 2 (CR2) domain of RAF1 show decreased levels of phosphorylation on S259, which is required for the interaction of RAF1 with the YWHAB 14-3-3 proteins (Kobayashi et al, 2010). Consistent with this CR2 RAF1 mutants show decreased interaction with YWHAB and increased downstream signaling (Kobayashi et al, 2010; Pandit et al, 2007; Lee et al, 2011).
References, PMID: 20052757, 21784453, 17603482, 26214590, 17603483

Members (39): APBB1IP, ARAF, ARRB1, ARRB2, BRAF, CALM1, CAMK2A, CAMK2B, CAMK2D, CAMK2G, CNKSR1, CNKSR2, CSK, FGA, FGB, FGG, FN1, HRAS, IQGAP1, ITGA2B, ITGB3, JAK2, KRAS, KSR1, KSR2, MAP2K1, MAP2K2, MAPK1, MAPK3, MARK3, NRAS, RAF1, RAP1A, RAP1B, SRC, TLN1, VCL, VWF, YWHAB